Caption: Predicted biosynthetic pathway of bis-BIAs in lotus plumule. TYDC, Tyrosine Decarboxylase; NCS, Norcoclaurine Synthase; 6OMT, Norcoclaurine 6-O-Methyltransferase; CNMT, Coclaurine N-Methyltransferase; CYP80A, (S)-N-methylcoclaurine 3′-hydroxylase; 7OMT, 7-O-Methyltransferase; 4′OMT, 4′-O-Methyltransferase. The ★ symbol indicates reported functional genes
Paper: Lotus Seeds: Current Molecular Biology Insights and Future Perspectives as a Prominent Biological Resource. Jia Xin, et al. Plants (Basel). 2026 Jan;15(1). PMC12788056, F3
Pathway figure: Predicted biosynthetic pathway of bis-BIAs in lotus plumule
